Organism: Homo sapiens
Source: PanglaoDB, cell type

Members (21):
- CACNA2D2, CADPS2, CHRNA6, DDC, FOXA2, KCNJ6, LMX1B, MAPK8IP2, NEUROD6, NR4A2, NTN1, PITX3, PRKCG, SCN2A, SLC18A2, SLC18A3, SLC6A3, SMAD3, TENM1, TH, ZIM3

Category: Dopaminergic neurons